Inpp5d: innate immunity interactions
Curated in InnateDB. Organism: Mus musculus.

- Fcgr2b physically associates with Inpp5d (physical association; Fcgr2b DNA). anti bait coimmunoprecipitation, mononuclear cell, bone marrow, PMID 17949802
- Ms4a2 physically associates with Inpp5d (physical association; Ms4a2 DNA). anti bait coimmunoprecipitation, mononuclear cell, bone marrow, PMID 16272347